# USP9X
Type: protein
Organism: Homo sapiens
Identifier: Q93008
Protein name: Ubiquitin carboxyl-terminal hydrolase 9X

Curated causal relations that act on it:
1. CDK1 (Cyclin-dependent kinase 1) up-regulates the activity of USP9X by phosphorylation at Ser2547 (YEGSEEVsPPQTKDQ).
  Evidence (PMID 32152317; Phosphosites were derived from Figure S1): Here, we find that CDC14B antagonizes CDK1-mediated activating mitotic phosphorylation of the deubiquitinase USP9X at serine residue 2563, which we show to be essential for USP9X to mediate mitotic survival. Starting from an unbiased proteome-wide screening approach, we specify Wilms' tumor protein 1 (WT1) as the relevant substrate that becomes deubiquitylated and stabilized by serine 2563-phosphorylated USP9X in mitosis.
2. CyclinB/CDK1 (complex: CDK1, CCNB1) up-regulates the activity of USP9X by phosphorylation at Ser2547 (YEGSEEVsPPQTKDQ).
  Evidence (PMID 32152317; Phosphosites were derived from Figure S1): Here, we find that CDC14B antagonizes CDK1-mediated activating mitotic phosphorylation of the deubiquitinase USP9X at serine residue 2563, which we show to be essential for USP9X to mediate mitotic survival. Starting from an unbiased proteome-wide screening approach, we specify Wilms' tumor protein 1 (WT1) as the relevant substrate that becomes deubiquitylated and stabilized by serine 2563-phosphorylated USP9X in mitosis.
3. CDC14B (Dual specificity protein phosphatase CDC14B) destabilizes USP9X by dephosphorylation at Ser2547 (YEGSEEVsPPQTKDQ).
  Evidence (PMID 32152317; Phosphosites were derived from Figure S1): Here, we find that CDC14B antagonizes CDK1-mediated activating mitotic phosphorylation of the deubiquitinase USP9X at serine residue 2563, which we show to be essential for USP9X to mediate mitotic survival. Starting from an unbiased proteome-wide screening approach, we specify Wilms' tumor protein 1 (WT1) as the relevant substrate that becomes deubiquitylated and stabilized by serine 2563-phosphorylated USP9X in mitosis.